Relations of Homo sapiens NFATC1 in PhosphoSitePlus, through Pathway Commons

NFATC1 has its phosphorylation controlled by DYRK1A [PMID 21552520, 21983960, 22424773, 23749302, 24719451, 27251275 and 2 more]; IKBKE [PMID 27346349, 31730483]; JAK3 [PMID 23263556, 24465763]; MAPK10 [PMID 10652349, 24863062]; MAPK14 [PMID 10652349, 15304486, 24863062]; MAPK3 [PMID 10652349, 24863062]; MAPK8 [PMID 10652349, 24863062]; PIM1 [PMID 9072970, 11823475, 12351631, 21552520, 23749302, 24719451 and 6 more]; PRKACA [PMID 9072970, 12351631, 23749302, 24719451, 25850435, 27251275 and 1 more]; ROCK2 [PMID 28920922].